chlorogenic acid degradation in Acinetobacter baylyi ADP1
Subsystem of OptFlux repository model iAbaylyiV4, a genome-scale metabolic model of Acinetobacter baylyi ADP1. It holds 1 reaction and 1 gene.
The model file names no subsystems; reactions are grouped by the subsystem or pathway that their identifiers have in BiGG, VMH, KEGG or MetaCyc, so a group may be only a fragment of its pathway.

- chlorogenate + h2o <-> caffeate + quinate in the periplasm. chlorogenate hydrolase, encoded by ACIAD_RS07930 [ACIAD1720].